Pathway: N-acetylneuraminate degradation
Organism: Ligilactobacillus salivarius (strain UCC118) (Lactobacillus salivarius)

Class: Amino-sugar metabolism

Sub-pathway: D-fructose 6-phosphate from N-acetylneuraminate
Step 5 of 5: Glucosamine-6-phosphate deaminase, gene nagB (LSL_1465), UniProt Q1WS60, EC 3.5.99.6
  alpha-D-glucosamine 6-phosphate + H2O = beta-D-fructose 6-phosphate + NH4(+) [RHEA:12172]
  Function: Catalyzes the reversible isomerization-deamination of glucosamine 6-phosphate (GlcN6P) to form fructose 6-phosphate (Fru6P) and ammonium ion.
  Evidence for the pathway: by sequence model
